Biosynthesis of belactosin A, belactosin C in Streptomyces sp.

Organism: Streptomyces sp. (NCBI taxon 1931)
Biosynthetic class: other
Locus: KY249118.1. Evidence linking the locus to the compound: Knock-out studies; Enzymatic assays
Annotation: completeness complete, quality questionable.

Compounds
- belactosin A: C17H27N3O6, 369.1900 Da; SMILES CC[C@H](C)[C@H]1[C@@H](OC1=O)C(=O)N[C@H]1C[C@@H]1C[C@H](NC(=O)[C@H](C)N)C(O)=O; bioactivity: cytotoxic, inhibitor; structure evidence: Mass spectrometry; database ids npatlas:NPA014378, pubchem:25053219
- belactosin C: C16H27N3O6, 357.1900 Da; SMILES CC[C@H](C)[C@H]1[C@@H](OC1=O)C(=O)NCCC[C@H](NC(=O)[C@H](C)N)C(O)=O; bioactivity: cytotoxic, inhibitor; structure evidence: Mass spectrometry; database ids npatlas:NPA010752, pubchem:10666031

Genes, in cluster order
- ARO49568.1: glyoxalase
- belA (ARO49569.1): acetyltransferase. predicted role: biosynthetic, additional
- belB (ARO49570.1): peptidase U61
- belC (ARO49571.1): acyl-peptide hydrolase. predicted role: biosynthetic, additional; domains Peptidase_S9
- belD (ARO49572.1): acetyl-ornithine deacetylase. predicted role: biosynthetic, additional
- belE (ARO49573.1): ABC transporter substrate-binding protein
- belF (ARO49574.1): 3-isopropylmalate dehydratase small subunit
- belG (ARO49575.1): 3-isopropylmalate dehydratase large subunit
- belH (ARO49576.1): AMP-dependent synthetase. predicted role: biosynthetic; domain order AMP-binding
- belI (ARO49577.1): SAM dependent methyltransferase. predicted role: biosynthetic, additional
- belJ (ARO49578.1): 2-IPM synthase. role: scaffold biosynthesis (shown by knock-out); domains HMGL-like
- belK (ARO49579.1): Iron-containing redox enzyme
- belL (ARO49580.1): BsmA domain containing protein
- belM (ARO49581.1): diaminopimelate epimerase
- belN (ARO49582.1): molybdopterin oxidoreductase. predicted role: biosynthetic, additional
- belO (ARO49583.1): LysR family transcription regulator. predicted role: regulatory
- belP (ARO49584.1): LuxR family transcription regulator
- belQ (ARO49585.1): XRE family transcription regulator
- belR (ARO49586.1): methylesterase. predicted role: biosynthetic, additional; domains PF00561, Abhydrolase_6
- belS (ARO49587.1): MFS transporter. predicted role: transport
- belT (ARO49588.1): 1,4-beta-xylanase
- belU (ARO49589.1): ATP-dependent carboxylate-amide ligase. predicted role: biosynthetic, additional; domains ATP-grasp_3
- belV (ARO49590.1): AMP-dependent synthetase. predicted role: biosynthetic, additional; domain order AMP-binding
- ARO49591.1: SAM-dependent methyltransferase

References: PMID 28452105, PMID 14698035, PMID 10724015